# Nirmatrelvir and ritonavir
KEGG drug D12269
Also called: Paxlovid (TN)

## Properties
Component: Nirmatrelvir, Ritonavir

## Efficacy
Antiviral

## Diseases
Coronavirus disease 2019

## Metabolism
Enzyme: CYP3A4

## Interactions
CYP inhibition: CYP3A

## Class
Antiviral
DG03174  Anti-SARS-CoV-2 agent
DG03347  COVID 3CL protease inhibitor
Metabolizing enzyme substrate
DG01633  CYP3A/CYP3A4 substrate
DG02913  CYP3A4 substrate
Metabolizing enzyme inhibitor
DG02852  CYP3A/CYP3A4 inhibitor

## Products
Other

## Classification
Anatomical Therapeutic Chemical (ATC) classification > J ANTIINFECTIVES FOR SYSTEMIC USE > J05 ANTIVIRALS FOR SYSTEMIC USE > J05A DIRECT ACTING ANTIVIRALS > J05AE Protease inhibitors > J05AE30 Nirmatrelvir and ritonavir
USP drug classification > Antivirals > Antivirals, Coronavirus Agents > Nirmatrelvir/ Ritonavir
Therapeutic category of drugs in Japan > 6  Agents against pathologic organisms and parasites > 62  Chemotherapeutics > 625  Antivirals > 6250  Antivirals
Drug groups > Antiviral > DG03174  Anti-SARS-CoV-2 agent > DG03347  COVID 3CL protease inhibitor
Drug groups > Metabolizing enzyme substrate > DG01633  CYP3A/CYP3A4 substrate > DG02913  CYP3A4 substrate
Drug groups > Metabolizing enzyme inhibitor > DG02852  CYP3A/CYP3A4 inhibitor
Drug classes > Antiviral > DG03174  Anti-SARS-CoV-2 agent
Antimicrobials > Antivirals > Polyprotein cleavage inhibitor > SARS-CoV 3C protease inhibitor
New drug approvals in the USA [br08319.html] > New molecular entities and new therapeutic biological products
New drug approvals in Europe [br08329.html] > European public assessment reports (EPAR) authorised medicine
New drug approvals in Japan [br08318.html] > Drugs with new active ingredients
New drug approvals in the USA, Europe and Japan [br08328.html] > Approval dates by FDA, EMA and PMDA
Drug metabolizing enzymes and transporters [br08309.html] > Drug metabolizing enzymes

## Comment
Therapeutic category: 6250
ATC code: J05AE30
Product: D12269<JP/US>

## Cross-references
PubChem: 497620682
ChEBI: 192712
